Caption: Schematic representation of polyamine biosynthesis pathway including cofactors s-adenosyl methionine (SAM), decarboxy-s-adenosyl methionine (dSAM), and methyl-thioadenosine (MTA).
Paper: Metabolic Dynamics of In Vitro CD8+ T Cell Activation. Joy Edwards-Hicks, et al. Metabolites. 2021 Jan;11(1):12. PMC7823996, F7
Pathway figure: Polyamine biosynthesis pathway including cofactors s-adenosyl methionine (SAM), decarboxy-s-adenosyl methionine (dSAM), and methyl-thioadenosine (MTA)
